Pathway figure: RNA-seq transcriptomic analysis reveals genes mediating salt tolerance through rapid triggering of ion transporters in a mutant barley
Paper: The RNA-seq transcriptomic analysis reveals genes mediating salt tolerance through rapid triggering of ion transporters in a mutant barley. Sareh Yousefirad, et al. PLoS One. 2020;15(3):e0229513. PMC7080263, Fig 5
Automatic matches of the figure's words to Homo sapiens gene names (unchecked): SOS2, ERF, TPK1

Caption: It represents genes involved in salinity-stress signaling pathways and tolerant mechanisms in the salt-tolerant mutant genotype in response to 300 mM salt (six hours of exposure) in comparison to the wild-type genotype. After entrance of Na+ to cell cytoplasm, the activity of RBOH NADPH oxidase was increased to promote ROS formation and cytosolic Ca2+ content []. Ca2+ activated SOS3 and then SOS2, leading to SOS1-mediated Na+ extrusion []. On the other hand, NHX1 was activated by SOS3/SOS2 complex via HVA and HVP pumps, providing the driving force to sequester Na+ from cytosol to vacuole []. Moreover, TPK1/KCO1 is an important vacuolar permeable channel for K+ extrusion from vacuole to cytoplasm contributing to homeostasis regulation. Salt stress magnifies the activity of protein kinases in MAP kinase pathway to produce ethylene []. Ethylene can promote K+ retention through K+ channels, such as HAK and HKT to regulate Na+ and K+ homeostasis [].
